Organism: Methanococcus vannielii (strain ATCC 35089 / DSM 1224 / JCM 13029 / OCM 148 / SB)

Member: GTP-dependent dephospho-CoA kinase, gene Mevan_1427, UniProt A6US51, EC 2.7.1.237
  3'-dephospho-CoA + GTP = GDP + CoA + H(+) [RHEA:61156]
  Function: Catalyzes the GTP-dependent phosphorylation of the 3'-hydroxyl group of dephosphocoenzyme A to form coenzyme A (CoA).
  Evidence for the pathway: by sequence model
Member: Probable L-tyrosine/L-aspartate decarboxylase, gene mfnA (Mevan_1136), UniProt A6URB4, EC 4.1.1.11, 4.1.1.25
  L-tyrosine + H(+) = tyramine + CO2 [RHEA:14345]
  L-aspartate + H(+) = beta-alanine + CO2 [RHEA:19497]
  Cofactors: pyridoxal 5'-phosphate
  Function: Catalyzes the decarboxylation of L-tyrosine to produce tyramine for methanofuran biosynthesis. Can also catalyze the decarboxylation of L-aspartate to produce beta-alanine for coenzyme A (CoA) biosynthesis.
  Evidence for the pathway: by sequence model

Pathway: coenzyme A biosynthesis (cofactor biosynthesis) in Methanococcus vannielii (strain ATCC 35089 / DSM 1224 / JCM 13029 / OCM 148 / SB).
